Sulfadiazine Predicted Metabolism Pathway new (PW176136)

Organism: Homo sapiens
Category: Metabolic

Description:
Metabolites of Sulfadiazine are predicted with biotransformer.

Proteins:
Cytochrome P450 3A4 (CYP3A4, P08684)

Compounds and other labels in the diagram:
Liver; Sulfadiazine

References:
PMID 35536252